DXO1 (SGD:S000002778)
Organism: Saccharomyces cerevisiae S288C
Type: Gene Ontology causal activity model

Other statements:
- DXO1 (located in cytoplasm) [PMID 14562095]